A biochemical reaction

Equation
Acetylhydrazine + H2O <=> Hydrazine + Acetate

Compounds
  H2O (C00001, H2O)
  Acetate (C00033, C2H4O2)
  Hydrazine (C05361, N2H4)
  Acetylhydrazine (C07447, C2H6N2O)

Substrate-product pairs
  Acetate / Acetylhydrazine (RC00300)
  Hydrazine / Acetylhydrazine (RC03504)

Pathways
  Drug metabolism - other enzymes (map00983)

The reaction described above: acetylhydrazine amidohydrolase
KEGG reaction R11903

Enzymes
  (EC 3.5.1.-)

Comment
  hepatic amidase
